Category: Keratins, type I
Organism: Homo sapiens
Source: HGNC, mainclass

Members (28):
- KRT10, KRT12, KRT13, KRT14, KRT15, KRT16, KRT17, KRT18, KRT19, KRT20, KRT23, KRT24, KRT25, KRT26, KRT27, KRT28, KRT31, KRT32, KRT33A, KRT33B, KRT34, KRT35, KRT36, KRT37, KRT38, KRT39, KRT40, KRT9